Type: complex
Organism: Homo sapiens

Targets:
1. [this complex] up-regulates mRNA_nuclear_export (phenotype) (indirect). PMID 23754955

Regulator: NXF2-NXT2 mRNA nuclear export factor complex
Identifier: SIGNOR-C615
Members: NXT2, NXF2